Pathway figure: Wide-Proteome Analysis to Identify Molecular Pathways Involved in Kidney Response to High-Fat Diet in Mice
Paper: A Wide-Proteome Analysis to Identify Molecular Pathways Involved in Kidney Response to High-Fat Diet in Mice. Elena Dozio, et al. Int J Mol Sci. 2022 Apr;23(7):3809. PMC8999052, F6
Possible Homo sapiens genes, matched automatically to the figure's text: SSR4, GCSH, TSC22D1, MAP2, MAP2K1, HSPB1, RPSA, SET, PYGL, YWHAG, CSAD
Possible Mus musculus genes, matched automatically to the figure's text: Ssr4, Gcsh, Tsc22d1, Map2, Map2k1, Hspb1, Rpsa, Set, Pygl, Ywhag, ac, ap, te, mic, Csad

Caption: Graphical representation of networks identified by Ingenuity Pathway Analysis (IPA). (A) The network of lipid metabolism was merged with energy production and endocrine system disorders. Increased proteins are indicated in red and decreased proteins are indicated in green. (B) Graphical representation of the network of glomerular injury. Increased proteins are indicated in red and decreased proteins are indicated in green.
